Pathway: toluene degradation
Organism: Pseudomonas aeruginosa

Class: Xenobiotic degradation

Member: Metapyrocatechase, gene bztE, UniProt P27887, EC 1.13.11.2
  catechol + O2 = (2Z,4E)-2-hydroxy-6-oxohexa-2,4-dienoate + H(+) [RHEA:17337]
  Cofactors: Fe(2+)
